Organism: Plasmodium falciparum 3D7
Source: Malaria Parasite Metabolic Pathways (MPMP)

Proteins in the map:
- Amino acids: PF3D7_0104700 (apicomplexan amino acid transporter apiat9, putative)
- Amino acids: PF3D7_0312500 (apicomplexan amino acid transporter apiat10)
- Amino acids: PF3D7_0515500 (gametogenesis essential protein 1, putative, gep1)
- Amino acids: PF3D7_0629500 (amino acid transporter aat1)
- Amino acids: PF3D7_0914700 (apicomplexan amino acid transporter apiat2, putative)
- Amino acids: PF3D7_1129900 (apicomplexan amino acid transporter apiat4)
- Amino acids: PF3D7_1132500 (amino acid transporter, putative); PF3D7_1208400 (amino acid transporter, putative)
- Amino acids: PF3D7_1231400 (membrane protein icm1)
- Aminophospholipid pump: PF3D7_0319000 (p4-type atpase atp7, putative)
- Aminophospholipid pump: PF3D7_1219600 (phospholipid-transporting ATPase 2)
- Aminophospholipid pump: PF3D7_1223400 (phospholipid-transporting ATPase, putative)
- Aminophospholipid pump: PF3D7_1468600 (aminophospholipid transporter, putative)
- Aquaglyceroporin: PF3D7_0810400 (aquaporin, putative)
- Aquaglyceroporin: PF3D7_1132800 (aquaglyceroporin)
- ATP:ADP antiport: PF3D7_1004800 (ADP, ATP carrier protein 2, aac2)
- ATP:ADP antiport: PF3D7_1037300 (ADP, ATP carrier protein 1, aac1)
- Ca2+:H+ antiport: PF3D7_0603500 (cation/H+ antiporter CAX)
- Ca2+-pump: PF3D7_1211900 (non-SERCA-type Ca2+ -transporting P-ATPase, ATP4)
- Cationic mino acids NPT1: PF3D7_0104800 (apicomplexan amino acid transporter apiat8, putative)
- Cu+ pump CuTP: PF3D7_0904900 (copper-transporting ATPase)
- Cu2+-channel: PF3D7_1421900 (copper transporter, putative, CTR2)
- Cu2+-channel: PF3D7_1439000 (copper transporter, CTR1)
- Divalent metal-channel: PF3D7_1120300 (CorA-like Mg2+ transporter protein, putative, MIT1)
- Divalent metal-channel: PF3D7_1304200 (CorA-like Mg2+ transporter protein, putative, MIT2)
- Divalent metal-channel: PF3D7_1427600 (CorA-like Mg2+ transporter protein, putative, MIT3)
- Drug/metabolite: PF3D7_0715800 (drug/metabolite transporter dmt1, putative, DMT1)
- Drug/metabolite: PF3D7_0716900 (drug/metabolite transporter dmt2)
- Glucose HT1: PF3D7_0204700 (Sugar transporter)
- guanylyl cyclase: PF3D7_1138400 (guanylyl cyclase alfa Gca)
- guanylyl cyclase: PF3D7_1360500 (guanylyl cyclase beta)
- H+:amino acid symport: PF3D7_0714100 (H+:amino acid symporter)
- H+:formate symport: PF3D7_0316600 (formate-nitrite transporter, FNT)
- H+-pump (ATP): PF3D7_0106100 (V-type proton ATPase subunit C, putative)
- H+-pump (ATP): PF3D7_0406100 (V-type proton ATPase subunit B)
- H+-pump (ATP): PF3D7_0519200 (V-type proton ATPase 16 kDa proteolipid subunit)
- H+-pump (ATP): PF3D7_1140100 (V-type proton ATPase subunit F, putative)
- H+-pump (ATP): PF3D7_1306600 (V-type proton ATPase subunit H, putative)
- H+-pump (ATP): PF3D7_1311900 (V-type proton ATPase catalytic subunit A)
- H+-pump (ATP): PF3D7_1323200 (V-type proton ATPase subunit G, putative)
- H+-pump (ATP): PF3D7_1341900 (V-type proton ATPase subunit D, putative)
- H+-pump (ATP): PF3D7_1354400 (V-type proton ATPase 21 kDa proteolipid subunit, putative)
- H+-pump (ATP): PF3D7_1464700 (ATP synthase (C/AC39) subunit, putative)
- H+-pump (PPi)V-type; K+-dependent: PF3D7_1456800 (V-type H(+)-translocating pyrophosphatase, putative, VP1)
- H+-pump (PPi)V-type; K+-independent: PF3D7_1235200 (V-type K+-independent H+-translocating inorganic pyrophosphatase, VP2)
- Inorganic anion exchanger: PF3D7_1471200 (inorganic anion exchanger, inorganic anion antiporter, SulP)
- K+-channel: PF3D7_1227200 (potassium channel K1)
- K+-channel: PF3D7_1436100 (conserved Plasmodium membrane protein, unknown function)
- K+-channel: PF3D7_1465500 (potassium channel K2)
- LEM3: PF3D7_0719500 (LEM3/CDC50 family protein, putative); PF3D7_1029400 (LEM3/CDC50 family protein, putative); PF3D7_1133300 (LEM3/CDC50 family protein, putative)
- major facilitator superfamily domain-containing protein, putative: PF3D7_1428200 (major facilitator superfamily domain-containing protein, putative, MFS5)
- MDR2: PF3D7_1447900 (multidrug resistance protein 2, MDR2)
- metabolite/vitamin transporter FBT: PF3D7_1022200 (conserved Plasmodium membrane protein, unknown function)
- Mg2+ transporter: PF3D7_0827700 (magnesium transporter, putative)
- Mg2+-pump: PF3D7_1467000 (magnesium transporter, putative)
- Mg2+-pump (NIPA): PF3D7_0522600 (magnesium transporter NIPA, putative)
- Monocarboxylate: PF3D7_0210300 (monocarboxylate transporter, putative); PF3D7_0926400 (monocarboxylate transporter, putative)
- MRP-pump: PF3D7_0112200 (multidrug resistance-associated protein 1 MRP1)
- MRP-pump: PF3D7_1229100 (multidrug resistance-associated protein 2, MRP2)
- Na+:H+ antiport NHE: PF3D7_1303500 (sodium/hydrogen exchanger, Na+, H+ antiporter NHE)
- Na+:phosphate symport: PF3D7_1340900 (sodium-dependent phosphate transporter, PiT)
- Neurotransmitter:Na+ Symporter: PF3D7_0209600 (transporter, putative)
- NPCR1: PF3D7_0107500 (Niemann-Pick type c1-related protein)
- Nucleosides: PF3D7_0103200 (nucleoside transporter 4, NT4)
- Nucleosides: PF3D7_0824400 (nucleoside transporter 2, NT2)
- Nucleosides: PF3D7_1347200 (nucleoside transporter 1, NT1)
- Nucleosides: PF3D7_1469400 (nucleoside transporter 3, putative, NT3)
- pABA, Folate FT1: PF3D7_0828600 (folate transporter 1 FT1)
- pABA,Folate FT2: PF3D7_1116500 (folate transporter 2 FT2)
- Pantothenate:H+ symport UMF: PF3D7_0206200 (pantothenate transporter, PAT)
- Pantothenate:H+ symport UMF: PF3D7_1104800 (metabolite/drug transporter, putative)
- Scramblase: PF3D7_1022700 (phospholipid scramblase, plscr)
- swelling-induced anion-selective channel: PF3D7_1333800
- tRIP: PF3D7_1442300 (tRNA import protein tRIP)
- v-type proton atpase subunit a: PF3D7_0806800 (v-type proton atpase subunit a, putative)
- V-type proton ATPase subunit e, putative: PF3D7_0934500 (V-type proton ATPase subunit E, putative)
- Zn2+ ZIPCO: PF3D7_0715900 (zinc transporter, putative)
- Zn2+ ZIPCO: PF3D7_1022300 (ZIP domain-containing protein, putative, ZIPCO)
- Zn2+/Fe2 ZIP1: PF3D7_0609100 (zinc transporter zip1, putative)

The pathway described above is: Transporters of the plasma membrane

Category: Physiology > The parasite cell membrane
